FLK2/FLT3

Organism: Homo sapiens
Source: NetPath / Institute of Bioinformatics FLT3

Steps (the source gives no order):

Step 1: Binding
Participants: PTGES3:HSP90AA1, FLT3
Where:
  PTGES3:HSP90AA1 = complex of PTGES3, HSP90AA1
References, PMID: 14555522

Step 2: Binding
Participants: CRK, CBL
References, PMID: 9529123

Step 3: Binding
Participants: FLT3, GRB2
References, PMID: 10080542

Step 4: Binding
Participants: FLT3LG, FLT3
Location: Plasma Membrane
Where:
  FLT3LG (as a complex) = complex of FLT3LG
  FLT3 (as a complex) = complex of FLT3
References, PMID: 8896403

Step 5: Transport
Moves between compartments (not named in the source): NCOR2
References, PMID: 14982881

Step 6: Binding
Participants: PIK3R2:PIK3R1, INPP5D
Where:
  PIK3R2:PIK3R1 = complex of PIK3R2, PIK3R1
References, PMID: 9918857

Step 7: Binding
Participants: INPP5D, SHC1
References, PMID: 10080542, 10482988

Step 8: Binding
Participants: PIK3R1:PIK3R2 [cytoplasm], CBLB
Where:
  PIK3R1:PIK3R2 = complex of PIK3R1, PIK3R2
References, PMID: 9614102

Step 9: Binding
Participants: CBLB, SHC1
References, PMID: 9614102

Step 10: Binding
Participants: FLT3, INPP5D
References, PMID: 9918857

Step 11: Binding
Participants: GAB1, PTPN11
References, PMID: 11027663

Step 12: Transport
Inputs: STAT5B:STAT5A [cytoplasm]
Outputs: STAT5B:STAT5A [Nucleus]
Where:
  STAT5B:STAT5A = complex of STAT5B, STAT5A
References, PMID: 15242879

Step 13: Binding
Participants: NCOR2, RELA
References, PMID: 14982881

Step 14: Binding
Participants: FLT3LG
References, PMID: 10881197

Step 15: Binding
Participants: FLT3, FLT3LG
References, PMID: 8896403, 7505204

Step 16: Binding
Participants: SHC1, GRB2
References, PMID: 10080542, 10482988

Step 17: Binding
Participants: FLT3, FIZ1
References, PMID: 10409713, 20360400

Step 18: Binding
Participants: PTPN11, GRB2
References, PMID: 10080542

Step 19: Binding
Participants: GAB2, PIK3R2:PIK3R1
References, PMID: 11027663

Step 20: Binding
Participants: PIK3R1:PIK3R2 [cytoplasm], CBL
References, PMID: 9529123

Step 21: Binding
Participants: SOCS1, FLT3
References, PMID: 10022833

Step 22: Transport
Moves between compartments (not named in the source): FOXO3
References, PMID: 14981546

Step 23: Binding
Participants: GAB2, PTPN11
References, PMID: 11027663

Step 24: Binding
Participants: GAB1, PIK3R2:PIK3R1
References, PMID: 11027663

Step 25: Binding
Participants: FLT3
References, PMID: 16410449, 9737679

Step 26: Binding
Participants: PIK3R2:PIK3R1, PTPN11
References, PMID: 9918857

Step 27: Phosphorylation
Inputs: INPP5D
Outputs: INPP5D {phosphorylated residue} [cytoplasm]

Step 28: Phosphorylation
Inputs: JAK2
Outputs: JAK2 {phosphorylated residue}

Step 29: Phosphorylation
Inputs: MAPK3
Outputs: MAPK3 {O4'-phospho-tyrosine at 204} [cytoplasm]

Step 30: Phosphorylation
Inputs: ATF2
Outputs: ATF2 {O-phospho-threonine at 71}

Step 31: Phosphorylation
Inputs: ATF1
Outputs: ATF1 {phosphorylated residue}

Step 32: Phosphorylation
Inputs: CEBPA
Outputs: CEBPA {O-phospho-serine at 21}
Enzyme or catalyst: MAPK3
References, PMID: 16446383

Step 33: Phosphorylation
Inputs: STAT5B
Outputs: STAT5B {phosphorylated residue}

Step 34: Phosphorylation
Inputs: AKT1
Outputs: AKT1 {O-phospho-serine at 473} [cytoplasm]

Step 35: Phosphorylation
Inputs: STAT3
Outputs: STAT3 {O4'-phospho-tyrosine at 705}

Step 36: Phosphorylation
Inputs: CEBPA
Outputs: CEBPA {O-phospho-serine at 21}
Enzyme or catalyst: MAPK1
References, PMID: 16446383

Step 37: Phosphorylation
Inputs: CBLB
Outputs: CBLB {phosphorylated residue} [cytoplasm]

Step 38: Phosphorylation
Inputs: GAB2
Outputs: GAB2 {phosphorylated residue} [cytoplasm]

Step 39: Phosphorylation
Inputs: FOXO3
Outputs: FOXO3 {O-phospho-serine at 253, O-phospho-threonine at 32} [cytoplasm]

Step 40: Phosphorylation
Inputs: STAT5A
Outputs: STAT5A {O4'-phospho-tyrosine at 694} [cytoplasm]

Step 41: Phosphorylation
Inputs: PTPN11
Outputs: PTPN11 {phosphorylated residue}

Step 42: Phosphorylation
Inputs: GAB1
Outputs: GAB1 {phosphorylated residue} [cytoplasm]

Step 43: Phosphorylation
Inputs: CBL
Outputs: CBL {phosphorylated residue}

Step 44: Phosphorylation
Inputs: CREB1
Outputs: CREB1 {O-phospho-serine at 133}

Step 45: Phosphorylation
Inputs: JUN
Outputs: JUN {O-phospho-serine at 73}

Step 46: Phosphorylation
Inputs: FLT3
Outputs: FLT3 {phosphorylated residue}
Enzyme or catalyst: FLT3
References, PMID: 8562934, 11090077, 9918857, 16410449, 9737679, 12796379, 15769897

Step 47: Phosphorylation
Inputs: BAD
Outputs: BAD {phosphorylated residue}

Step 48: Phosphorylation
Inputs: LYN
Outputs: LYN {phosphorylated residue}

Step 49: Phosphorylation
Inputs: MAPK1
Outputs: MAPK1 {phosphorylated residue} [cytoplasm]

Step 50: Phosphorylation
Inputs: SHC1
Outputs: SHC1 {O4'-phospho-tyrosine at 428, O4'-phospho-tyrosine at 349, O4'-phospho-tyrosine at 350}

Genes (23): AKT1, ATF1, ATF2, BAD, CBL, CBLB, CEBPA, CREB1, FLT3, FOXO3, GAB1, GAB2, INPP5D, JAK2, JUN, LYN, MAPK1, MAPK3, PTPN11, SHC1, STAT3, STAT5A, STAT5B